MNXR156055: Enoyl-CoA hydratase (12:4(2E,5Z,8Z,11Z))

Reaction: 3-hydroxy-(5Z,8Z,11Z)-dodecatrienoyl-CoA = (2E,5Z,8Z,11Z)-dodecatetraenoyl-CoA + H2O
Not balanced or not checked.

The same reaction in each source database:
- BiGG ECH124_2E5Z8Z11Z_m (Enoyl-CoA hydratase (12:4(2E,5Z,8Z,11Z))): 3-hydroxy-(5Z,8Z,11Z)-dodecatrienoyl-CoA = H2O H2O + (2E,5Z,8Z,11Z)-dodecatetraenoyl-CoA
